MNXR115984: Isocitrate:NAD+ oxidoreductase (decarboxylating)

Reaction: NADH (MNXM10) + 2-oxoglutarate (MNXM1368744) + CO2 (MNXM13) = D-threo-isocitrate (MNXM162) + NAD(+) (MNXM8)
Mass and charge balanced.
Compounds:
- NADH (MNXM10; chebi:57945), C21H27N7O14P2, charge -2, SMILES NC(=O)C1=CN([C@@H]2O[C@H](COP(=O)([O-])OP(=O)([O-])OC[C@H]3O[C@@H](N4C=NC5=C4N=CN=C5N)[C@H](O)[C@@H]3O)[C@@H](O)[C@H]2O)C=CC1
- 2-oxoglutarate (MNXM1368744; chebi:16810), C5H4O5, charge -2, SMILES O=C([O-])CCC(=O)C(=O)[O-]
- CO2 (MNXM13; chebi:16526), CO2, charge 0, SMILES O=C=O
- D-threo-isocitrate (MNXM162; chebi:15562), C6H5O7, charge -3, SMILES O=C([O-])C[C@H](C(=O)[O-])[C@@H](O)C(=O)[O-]
- NAD(+) (MNXM8; chebi:57540), C21H26N7O14P2, charge -1, SMILES NC(=O)C1=CC=C[N+]([C@@H]2O[C@H](COP(=O)([O-])OP(=O)([O-])OC[C@H]3O[C@@H](N4C=NC5=C4N=CN=C5N)[C@H](O)[C@@H]3O)[C@@H](O)[C@H]2O)=C1
EC numbers: 1.1.1.286 (isocitrate--homoisocitrate dehydrogenase); 1.1.1.41 (isocitrate dehydrogenase (NAD(+)))

The same reaction in each source database:
- MetaCyc ISOCITRATE-DEHYDROGENASE-NAD+-RXN: D-threo-isocitrate + NAD+ => 2-oxoglutarate + CO2 + NADH
- Rhea 23632: D-threo-isocitrate + NAD(+) = 2-oxoglutarate + CO2 + NADH
- SABIO-RK 15068: NAD+ + D-threo-Isocitrate = NADH + CO2 + 2-Oxoglutarate
- ModelSEED rxn15056 (Isocitrate:NAD+ oxidoreductase (decarboxylating); Beta-ketoglutaric-isocitric carboxylase; IDH (ambiguous); Isocitric dehydrogenase; NAD dependent isocitrate dehydrogenase; NAD isocitrate dehydrogenase; NAD isocitric dehydrogenase; NAD-linked isocitrate dehydrogenase; NAD-specific isocitrate dehydrogenase; PH1722; R00709; beta-ketoglutaric-isocitric carboxylase; homoisocitrate-isocitrate dehydrogenase; isocitrate dehydrogenase (NAD); isocitrate dehydrogenase (NAD+); isocitrate(homoisocitrate):NAD+ oxidoreductase (decarboxylating); isocitrate-homoisocitrate dehydrogenase; isocitric acid dehydrogenase; nicotinamide adenine dinucleotide isocitrate dehydrogenase): NAD + D-threo-Isocitric acid = NADH + CO2 + 2-Oxoglutarate
- ModelSEED rxn27955 (isocitrate dehydrogenase (NAD+); Beta-ketoglutaric-isocitric carboxylase; IDH (ambiguous); ISOCITRATE-DEHYDROGENASE-NAD+-RXN.m; Isocitrate:NAD+ oxidoreductase (decarboxylating); Isocitric dehydrogenase; NAD dependent isocitrate dehydrogenase; NAD isocitrate dehydrogenase; NAD isocitric dehydrogenase; NAD-linked isocitrate dehydrogenase; NAD-specific isocitrate dehydrogenase; PH1722; beta-ketoglutaric-isocitric carboxylase; homoisocitrate-isocitrate dehydrogenase; isocitrate dehydrogenase (NAD); isocitrate(homoisocitrate):NAD+ oxidoreductase (decarboxylating); isocitrate-homoisocitrate dehydrogenase; isocitric acid dehydrogenase; nicotinamide adenine dinucleotide isocitrate dehydrogenase): NAD + D-threo-Isocitric acid = NADH + CO2 + 2-Oxoglutarate
